# Entrectinib (JAN/USAN/INN)
KEGG drug D10926
Also called: Rozlytrek (TN)

Properties
- Formula: C31H34F2N6O2
- Exact mass: 560.2711
- Mol weight: 560.64

Efficacy
- Antineoplastic, Tyrosine kinase inhibitor

Diseases
- Non-small cell lung cancer (ROS1 positive)
- Solid tumors (NTRK gene fusion positive)

Targets
- NTRK1* (TRKA) [HSA_VAR:4914v1]
- ROS1* [HSA_VAR:6098v1]
- NTRK2 (TRKB)
- NTRK3 (TRKC)
- ALK (CD246)

Pathways of the targets
- PI3K-Akt signaling pathway (hsa04151)
- Pathways in cancer (hsa05200)

Networks
- ERK signaling (cancer) (nt06210)
- Non-small cell lung cancer (nt06266)

Metabolism
- Enzyme: CYP3A4

Interactions
- CYP inhibition: CYP3A

Class
- Antineoplastic
- DG01918  Tyrosine kinase inhibitor
- Metabolizing enzyme substrate
- DG01633  CYP3A/CYP3A4 substrate
- DG02913  CYP3A4 substrate
- Metabolizing enzyme inhibitor
- DG02852  CYP3A/CYP3A4 inhibitor

Classification
- Anatomical Therapeutic Chemical (ATC) classification > L ANTINEOPLASTIC AND IMMUNOMODULATING AGENTS > L01 ANTINEOPLASTIC AGENTS > L01E PROTEIN KINASE INHIBITORS > L01EX Other protein kinase inhibitors > L01EX14 Entrectinib
- USP drug classification > Antineoplastics > Molecular Target Inhibitors > Tropomyocin Receptor Kinase Inhibitors > Entrectinib
- Therapeutic category of drugs in Japan > 4  Agents affecting cellular function > 42  Antineoplastics > 429  Miscellaneous > 4291  Other Antitumors
- Drug groups > Antineoplastic > DG01918  Tyrosine kinase inhibitor
- Drug groups > Metabolizing enzyme substrate > DG01633  CYP3A/CYP3A4 substrate > DG02913  CYP3A4 substrate
- Drug groups > Metabolizing enzyme inhibitor > DG02852  CYP3A/CYP3A4 inhibitor
- Target-based classification of drugs > Protein kinases > Receptor tyrosine kinases (RTK) > INSR family > ROS1* [HSA_VAR:6098v1]
- Target-based classification of drugs > Protein kinases > Receptor tyrosine kinases (RTK) > TRK family > NTRK1* (TRKA) [HSA_VAR:4914v1]
- Target-based classification of drugs > Protein kinases > Receptor tyrosine kinases (RTK) > TRK family > NTRK2 (TRKB)
- Target-based classification of drugs > Protein kinases > Receptor tyrosine kinases (RTK) > TRK family > NTRK3 (TRKC)
- Target-based classification of drugs > Protein kinases > Receptor tyrosine kinases (RTK) > ALK family > ALK (CD246)
- New drug approvals in the USA [br08319.html] > New molecular entities and new therapeutic biological products
- New drug approvals in Europe [br08329.html] > European public assessment reports (EPAR) authorised medicine
- New drug approvals in Japan [br08318.html] > Drugs with new active ingredients
- New drug approvals in the USA, Europe and Japan [br08328.html] > Approval dates by FDA, EMA and PMDA
- Drug metabolizing enzymes and transporters [br08309.html] > Drug metabolizing enzymes
- Pharmacogenomic biomarkers [br08341.html] > Somatic variations in targeted cancer therapies

Comment
- Treatment of cancer
- Therapeutic category: 4291
- ATC code: L01EX14
- Product: D10926<JP/US>

Cross-references
- CAS: 1108743-60-7
- PubChem: 342581783
- PDB-CCD: YMX[PDBj]
